Caption: Proposed pathway for metabolic activation and detoxication of aristolochic acid I (AAI), leading to renal injury and urothelial cancer. Aristolochic acid nephropathy (AAN); Balkan endemic nephropathy (BEN); 7-(deoxyadenosin-N6-yl)aristolactam I (dA-AAI); cytochrome P450 (CYP); NADPH:CYP reductase (CPR); cyclooxygenase (COX); sulfotransferase (SULT) (adapted from reference Stiborová et al., ).
Paper: Contribution of biotransformation enzymes to the development of renal injury and urothelial cancer caused by aristolochic acid: urgent questions, difficult answers. Marie Stiborová, et al. Interdiscip Toxicol. 2008 Jun;1(1):8-12. PMC2993473, F2
Pathway figure: Proposed pathway for metabolic activation and detoxication of aristolochic acid I (AAI), leading to renal injury and urothelial cancer
